A pathway in Homo sapiens.

How the pathway is wired:
- IL9R {P} leads to JAK1
- JAK1 leads to JAK1
- JAK1 leads to IRS1 (CDK9)
- IRS1 (CDK9) leads to GRB2
- STAT1 {P} leads to STAT1
- STAT1 leads to STAT1 {P} (dashed line)
- STAT3 {P} leads to STAT3 {P} (dashed line)
- IL2RG leads to JAK3
- JAK3 leads to JAK3
- MAP2K2 leads to MAPK1 {P} (dashed line)
- STAT5B leads to STAT5B {P} (dashed line)

Members (17): STAT1, STAT5B, MAPK3, GRB2, STAT3, PIK3R2, STAT5A, CDK9, MAPK1, IL9, JAK3, IL2RG, MAP2K2, PIK3R1, JAK1, IL9R, MAP2K1

This is the pathway: IL9 signaling
Homo sapiens pathway, WikiPathways WP22
Classified as: interleukin-9 signaling pathway; Interleukin mediated signaling pathway

IL-9 is a multifunctional cytokine, belonging to a family of cytokines. IL-9 was initially reported as a T cell growth factor in mice. It is now known to target multiple cell types. It plays an important role in the expansion and recruitment of mast cells in response to intestinal nematode infection or during autoimmune encephalomyelitis. It is also known to act on various cell types known to be involved in asthma including T cells, B cells, mast cells, eosinophils, neutrophils, and epithelial cells. IL-9 can promote the expression of TGF-beta in lipopolysaccharide-induced monocytes and macrophages. IL-9 is also known to play important roles in conditions including airway inflammation, EAE and parasitic infections. Mitogen-activated protein kinase pathway is activated transiently by IL-9, which in turn leads to the growth stimulation of hematopoietic cell lines. IL-9 signals through the heterodimeric receptor composed of a specific chain (IL-9R) and a gamma chain (IL2RG), which is shared between IL-2, IL-4, IL-7, IL15 and IL-21. The IL-9R and IL-2RG associates with JAK1 and JAK3 respectively. Receptor engagement results in JAK1- JAK3 cross phosphorylation and activation of the JAK proteins which leads to the activation of Signal transducer and activator of transcription (STAT-1, STAT-3 and STAT-5) and Insulin receptor substrate 1 and 2 (IRS1 and IRS2)/PI3K cascades. IL-9 stimulation also results in the activation of MEK/ERK signaling cascade.

Please access this pathway at NetSlim database.

If you use this pathway, please cite following paper:
Kandasamy, K., Mohan, S. S., Raju, R., Keerthikumar, S., Kumar, G. S. S., Venugopal, A. K., Telikicherla, D., Navarro, J. D., Mathivanan, S., Pecquet, C., Gollapudi, S. K., Tattikota, S. G., Mohan, S., Padhukasahasram, H., Subbannayya, Y., Goel, R., Jacob, H. K. C., Zhong, J., Sekhar, R., Nanjappa, V., Balakrishnan, L., Subbaiah, R., Ramachandra, Y. L., Rahiman, B. A., Prasad, T. S. K., Lin, J., Houtman, J. C. D., Desiderio, S., Renauld, J., Constantinescu, S. N., Ohara, O., Hirano, T., Kubo, M., Singh, S., Khatri, P., Draghici, S., Bader, G. D., Sander, C., Leonard, W. J. and Pandey, A. (2010). NetPath: A public resource of curated signal transduction pathways.  Genome Biology . 11:R3.

Diagram labels: LEGEND; mRNA; Protein; Enzyme complex; Protein-protein interaction; Leads to through unknown mechanism; Positive regulation of gene expression; Negative regulation of gene expression; Auto catalysis; Acetylation; Deacetylation; Phosphorylation; Dephosphorylation; Sumoylation; Desumoylation; Ubiquitination; Deubiquitination; Methylation; Demethylation; Palmitoylation; Proteolytic cleavage; Inhibition; Transport; Induced catalysis; Translocation; Plasma membrane; Cytoplasm; Extracellular; Endosome; Endoplasmic reticulum; Golgi apparatus; Mitochondrion; Nucleus
References:
- Kandasamy K et al. (2010) NetPath: a public resource of curated signal transduction pathways. Genome Biol. PMID 20067622